MNXR200397: reaction in the MetaNetX namespace

Reaction: diphosphate (MNXM11) + (D-aspartyl)adenylate (MNXM1560074) = D-aspartate (MNXM1364496) + H(+) (MNXM1) + ATP (MNXM3)
Mass and charge balanced.
Compounds:
- diphosphate (MNXM11; chebi:33019), HO7P2, charge -3, SMILES [H]OP(=O)([O-])OP(=O)([O-])[O-]
- (D-aspartyl)adenylate (MNXM1560074; metacycM:CPD-26479), C14H18N6O10P, charge -1, SMILES NC1=NC=NC2=C1N=CN2[C@@H]1O[C@H](COP(=O)([O-])OC(=O)[C@H]([NH3+])CC(=O)[O-])[C@@H](O)[C@H]1O
- D-aspartate (MNXM1364496; chebi:29990), C4H6NO4, charge -1, SMILES [NH3+][C@H](CC(=O)[O-])C(=O)[O-]
- H(+) (MNXM1; mnx:PROTON), H, charge 1, SMILES [H+]
- ATP (MNXM3; chebi:30616), C10H12N5O13P3, charge -4, SMILES NC1=NC=NC2=C1N=CN2[C@@H]1O[C@H](COP(=O)([O-])OP(=O)([O-])OP(=O)([O-])[O-])[C@@H](O)[C@H]1O

The same reaction in each source database:
- MetaCyc RXN-23929: D-aspartate + ATP + H+ => (D-aspartyl)adenylate + diphosphate
